Data on one enzyme class from the literature (BRENDA) (part 5 of 5)

Lee, J.; Oh, S.; Bhattacharya, S.; Zhang, Y.; Florens, L.; Washburn, M.P.; Workman, J.L. The plasticity of the pyruvate dehydrogenase complex confers a labile structure that is associated with its catalytic activity (2020), PLoS ONE, 15, e0243489 .
Organisms: Homo sapiens, Saccharomyces cerevisiae, Saccharomyces cerevisiae BY4741
Function: physiological function (the pyruvate dehydrogenase complex PDC displays size versatility in an ionic strength-dependent manner. Yeast PDC is a salt-labile complex that dissociates into submegadalton individual components even under physiological ionic strength. The ionic strength can modulate its catalytic activity) [Saccharomyces cerevisiae]
Localisation: mitochondrion [Saccharomyces cerevisiae]
Source tissue: HEK-293T cell [Homo sapiens]
Subunits: PDC displays size versatility in an ionic strength-dependent manner. PDC is a salt-labile complex that dissociates into sub-megadalton individual components even under physiological ionic strength. Each oligomeric component of PDC displays a larger size than expected. The activity of PDC is reduced in higher ionic strength [Saccharomyces cerevisiae, Homo sapiens]; the pyruvate dehydrogenase complex PDC displays size versatility in an ionic strength-dependent manner. Yeast PDC is a salt-labile complex that dissociates into submegadalton individual components even under physiological ionic strength. The ionic strength can modulate its catalytic activity. E1 elutes at fractions for about 440 kDa proteins that mainly contain E1alpha, E1beta, and a nominal amount of E2. E3 elutes at fractions for about 230 kDa, which contain mostly E3 [Saccharomyces cerevisiae]
Molecular weight: 230000 Da (gel filtration, mammalian E1p, mE1palpha (PDHA1) and mE1pbeta (PDHB1), and mE3 components are detected mostly in sub-megadalton size fractions of the high ionic strength fraction) [Homo sapiens]; 230000-440000 Da (gel filtration, enzyme isolated from nuclei-enriched low sedimentation rate fraction) [Saccharomyces cerevisiae]; 1000000 Da (and 2000000, gel filtration, enzyme isolated from mitochondria-enriched high sedimentation rate fraction) [Saccharomyces cerevisiae]; 2000000 Da (and 1000000, gel filtration, enzyme isolated from mitochondria-enriched high sedimentation rate fraction) [Saccharomyces cerevisiae]; 2000000 Da (gel filtration, E2 component eluted only as a megadalton complex even in the high sedimentation rate fraction) [Homo sapiens]
Stability: PDC displays size versatility in an ionic strength-dependent manner. PDC (yPDC) is a salt-labile complex that dissociates into sub-megadalton individual components even under physiological ionic strength. Each oligomeric component of PDC displays a larger size than expected. The activity of PDC is reduced in higher ionic strength [Saccharomyces cerevisiae, Homo sapiens]

Reed, L.J.; Pettit, F.H.; Eley, M.H.; Hamilton, L.; Collins, J.H.; Oliver, R.M. Reconstitution of the Escherichia coli pyruvate dehydrogenase complex (1975), Proc. Natl. Acad. Sci. USA, 72, 3068-3072 .
Organisms: Escherichia coli
Function: physiological function (dihydrolipoyl transacetylase subunit consists of 24 apparently identical polypeptide chains organized into a cube-like structure, and has the potential to bind 24 pyruvate dehydrogenase dimers in the absence of flavoprotein and 24 flavoprotein dimers in the absence of the pyruvate dehydrogenase subunit. The transacetylase can accommodate a total of only about 12 pyruvate dehydrogenase dimers and six flavoprotein dimers and this stoichiometry, which is the same as that of the native pyruvate dehydrogenase complex, produces maximum activity. Steric hindrance between the relatively bulky pyruvate dehydrogenase and flavoprotein molecules prevents the transacetylase from binding 24 molecules of each ligand)

Jiang, Y.; Wang, J.; Zhang, G.; Oza, K.; Myers, L.; Holbert, M.A.; Sweitzer, S. Component co-expression and purification of recombinant human pyruvate dehydrogenase complex from baculovirus infected SF9 cells (2014), Protein Expr. Purif., 97, 9-16 .
Organisms: Homo sapiens
Localisation: mitochondrion
Application: synthesis (production of the functional pyruvate dehydrogenase complex. All components are coexpressed in the cytoplasm of baculovirus-infected SF9 cells by deletion of the mitochondrial localization signal sequences and E1a is FLAG-tagged to facilitate purification. The protein complex is purified using FLAG-M2 affinity resin, followed by Superdex 200 sizing chromatography. The E2 and E3BP components are then lipoylated in vitro. The resulting complex is over 90% pure and homogenous)

Held, N.M.; Kuipers, E.N.; van Weeghel, M.; van Klinken, J.B.; Denis, S.W.; Lombes, M.; Wanders, R.J.; Vaz, F.M.; Rensen, P.C.N.; Verhoeven, A.J.; Boon, M.R.; Houtkooper, R.H. Pyruvate dehydrogenase complex plays a central role in brown adipocyte energy expenditure and fuel utilization during short-term beta-adrenergic activation (2018), Sci. Rep., 8, 9562 .
Organisms: Mus musculus
Function: physiological function (in T37i murine preadipocytes differentiated into brown adipocytes, the flux through the TCA cycle is enhanced and regulated by pyruvate dehydrogenase (PDH) activity. PDH plays an important role in directing glucose carbons towards oxidation)
Source tissue: adipocyte; T-37i cell

Murphy, G.; Jensen, G. Electron cryotomography of the E. coli pyruvate and 2-oxoglutarate dehydrogenase complexes (2005), Structure, 13, 1765-1773 .
Organisms: Escherichia coli
Crystal structure: electron cryotomography, shows that the E1 and E3 subunits of the complex are flexibly tethered about 11 nm away from the E2 core

Hezaveh, S.; Zeng, A.P.; Jandt, U. Investigation of core structure and stability of human pyruvate dehydrogenase complex a coarse-grained approach (2017), ACS Omega, 2, 1134-1145 .
Organisms: Homo sapiens
Crystal structure: coarse-grained models of E2/E3BP, the two subunits of the massive pyruvate dehydrogenase complex core. Both subunit models show very good structural stability and consistency with those from the atomistic level. The homotrimers and heterotrimers were modeled, and the full WT 60-meric core of the pyruvate dehydrogenase complex is built up. Exploration of the stability of two substitutional models: 40E2+20E3BP and 48E2+12E3BP shows a higher stability and sphericity for the second model. Simulation of C-terminal truncated E2/E3BP cores of different lengths shows the instability of the core assembly and symmetry due to subunit separations

Feng, J.; He, H.; Zhou, Y.; Cai, M.; Peng, H.; Liu, H.; Liu, L.; Feng, L.; He, H. Structure optimization and bioactivity evaluation of ThDP analogs targeting cyanobacterial pyruvate dehydrogenase E1 (2019), Bioorg. Med. Chem., 27, 115159 .
Organisms: Synechocystis sp. PCC 6803
Substrates and products: pyruvate + [dihydrolipoyllysine-residue acetyltransferase] lipoyllysine -> [dihydrolipoyllysine-residue acetyltransferase] S-acetyldihydrolipoyllysine + CO2
Inhibitors (-): CuSO4 (EC50 value against Synechocystis sp. PCC 6803 is 0.002 mM); N-((1-((4-amino-2-methylpyrimidin-5-yl)methyl)-1H-1,2,3-triazol-4-yl) methyl)-2,4,6-trimethylbenzenesulfonamide (thiamin diphosphate analogue, EC50 value against Synechocystis sp. PCC 6803 is 0.0043 mM); N-((1-((4-amino-2-methylpyrimidin-5-yl)methyl)-1H-1,2,3-triazol-4-yl) methyl)-2-nitrobenzenesulfonamide (thiamin diphosphate analogue, EC50 value against Synechocystis sp. PCC 6803 is 0.0063 mM); N-((1-((4-amino-2-methylpyrimidin-5-yl)methyl)-1H-1,2,3-triazol-4-yl) methyl)-4-bromobenzenesulfonamide (thiamin diphosphate analogue, EC50 value against Synechocystis sp. PCC 6803 is 0.009 mM); N-((1-((4-amino-2-methylpyrimidin-5-yl)methyl)-5-iodo-1H-1,2,3-triazol-4-yl) methyl)-4-chlorobenzenesulfonamide (thiamin diphosphate analogue, EC50 value against Synechocystis sp. PCC 6803 is 0.0018 mM); N-((1-((4-amino-2-methylpyrimidin-5-yl)methyl)-5-iodo-1H-1,2,3-triazol-4-yl)methyl)-2,4,6-trimethylbenzenesulfonamide (thiamin diphosphate analogue, EC50 value against Synechocystis sp. PCC 6803 is 0.002 mM); N-((1-((4-amino-2-methylpyrimidin-5-yl)methyl)-5-iodo-1H-1,2,3-triazol-4-yl)methyl)-4-bromobenzenesulfonamide (thiamin diphosphate analogue, EC50 value against Synechocystis sp. PCC 6803 is 0.002 mM); N-((1-((4-amino-2-methylpyrimidin-5-yl)methyl)-5-iodo-1H-1,2,3-triazol-4-yl)methyl)-4-fluorobenzenesulfonamide (thiamin diphosphate analogue, EC50 value against Synechocystis sp. PCC 6803 is 0.0017 mM); N-((1-((4-amino-2-methylpyrimidin-5-yl)methyl)-5-iodo-1H-1,2,3-triazol-4-yl)methyl)-4-methoxybenzenesulfonamide (thiamin diphosphate analogue, EC50 value against Synechocystis sp. PCC 6803 is 0.0027 mM); N-((1-((4-amino-2-methylpyrimidin-5-yl)methyl)-5-iodo-1H-1,2,3-triazol-4-yl)methyl)-4-methylbenzenesulfonamide (thiamin diphosphate analogue, EC50 value against Synechocystis sp. PCC 6803 is 0.002 mM); N-((1-((4-amino-2-methylpyrimidin-5-yl)methyl)-5-iodo-1H-1,2,3-triazol-4-yl)methyl)-4-nitrobenzenesulfonamide (thiamin diphosphate analogue, EC50 value against Synechocystis sp. PCC 6803 is 0.0016 mM, EC50 value against Microcystis aeruginosa FACHB905 is 0.0001 mM)
IC50: 0.0035 mM for N-((1-((4-amino-2-methylpyrimidin-5-yl)methyl)-5-iodo-1H-1,2,3-triazol-4-yl)methyl)-4-nitrobenzenesulfonamide (pH 7.2, 37°C); 0.0037 mM for N-((1-((4-amino-2-methylpyrimidin-5-yl)methyl)-5-iodo-1H-1,2,3-triazol-4-yl)methyl)-4-methoxybenzenesulfonamide (pH 7.2, 37°C); 0.0046 mM for N-((1-((4-amino-2-methylpyrimidin-5-yl)methyl)-1H-1,2,3-triazol-4-yl) methyl)-2-nitrobenzenesulfonamide (pH 7.2, 37°C); 0.0068 mM for N-((1-((4-amino-2-methylpyrimidin-5-yl)methyl)-5-iodo-1H-1,2,3-triazol-4-yl)methyl)-2,4,6-trimethylbenzenesulfonamide (pH 7.2, 37°C); 0.0071 mM for N-((1-((4-amino-2-methylpyrimidin-5-yl)methyl)-5-iodo-1H-1,2,3-triazol-4-yl) methyl)-4-chlorobenzenesulfonamide (pH 7.2, 37°C); 0.0078 mM for N-((1-((4-amino-2-methylpyrimidin-5-yl)methyl)-5-iodo-1H-1,2,3-triazol-4-yl)methyl)-4-bromobenzenesulfonamide (pH 7.2, 37°C); 0.0086 mM for N-((1-((4-amino-2-methylpyrimidin-5-yl)methyl)-5-iodo-1H-1,2,3-triazol-4-yl)methyl)-4-fluorobenzenesulfonamide (pH 7.2, 37°C); 0.0088 mM for N-((1-((4-amino-2-methylpyrimidin-5-yl)methyl)-1H-1,2,3-triazol-4-yl) methyl)-4-bromobenzenesulfonamide (pH 7.2, 37°C); 0.0094 mM for N-((1-((4-amino-2-methylpyrimidin-5-yl)methyl)-1H-1,2,3-triazol-4-yl) methyl)-2,4,6-trimethylbenzenesulfonamide (pH 7.2, 37°C); 0.0096 mM for N-((1-((4-amino-2-methylpyrimidin-5-yl)methyl)-5-iodo-1H-1,2,3-triazol-4-yl)methyl)-4-methylbenzenesulfonamide (pH 7.2, 37°C)
KM: 0.0124 mM for pyruvate (pH 7.2, 37°C); 0.056 mM for pyruvate (presence of 0.002 mM inhibitor N-((1-((4-amino-2-methylpyrimidin-5-yl)methyl)-5-iodo-1H-1,2,3-triazol-4-yl)methyl)-4-nitrobenzenesulfonamide, pH 7.2, 37°C)
Crystal structure: homology modeling and docking of inhibitor N-((1-((4-amino-2-methylpyrimidin-5-yl)methyl)-5-iodo-1H-1,2,3-triazol-4-yl)methyl)-4-nitrobenzenesulfonamide. The compound can inhibit PDH subunit E1 by occupying the thiamin diphosphate-binding pocket and then blocking PDH E1 bound to thiamin diphosphate as competitive inhibitor

Wei, T.; Huang, G.; Liu, P.; Gao, J.; Huang, C.; Sun, M.; Shen, W. Sirtuin 3-mediated pyruvate dehydrogenase activity determines brown adipocytes phenotype under high-salt conditions (2019), Cell Death Dis., 10, 614 .
Organisms: Mus musculus
Function: physiological function high salt intake downregulates sirtuin SIRT3 level in brown adipose tissue, accompanied by decreased oxygen consumption rate, and causes a severe loss of brown adipose tissue characteristics. SIRT3 interacts with pyruvate dehydrogenase E1alpha (PDHA1) and deacetylates residue Lys83 both in vitro and in vivo under high salt intake. In parallel, high salt intake suppresses salt-induced kinase (Sik) 2 phosphorylation. Silencing Sik2 further diminishes SIRT3 activity and enhances acetylation of PDHA1 K83. Reconstruction of SIRT3 restores PDH activity and thermogenic markers expression in differentiated brown adipocytes from SIRT3 knockout mice
Source tissue: adipocyte brown adipocyte
Application: medicine high salt intake downregulates sirtuin SIRT3 level in brown adipose tissue, accompanied by decreased oxygen consumption rate, and causes a severe loss of brown adipose tissue characteristics. SIRT3 interacts with pyruvate dehydrogenase E1alpha (PDHA1) and deacetylates residue Lys83 both in vitro and in vivo under high salt intake. In parallel, high salt intake suppresses salt-induced kinase (Sik) 2 phosphorylation. Silencing Sik2 further diminishes SIRT3 activity and enhances acetylation of PDHA1 K83. Reconstruction of SIRT3 restores PDH activity and thermogenic markers expression in differentiated brown adipocytes from SIRT3 knockout mice

Kyrilis, F.L.; Semchonok, D.A.; Skalidis, I.; Tueting, C.; Hamdi, F.; OReilly, F.J.; Rappsilber, J.; Kastritis, P.L. Integrative structure of a 10-megadalton eukaryotic pyruvate dehydrogenase complex from native cell extracts (2021), Cell Rep., 34, 108727 .
Organisms: Thermochaetoides thermophila, Thermochaetoides thermophila DSM 1495
Crystal structure: asymmetric reconstruction of the active, native pyruvate dehydrogenase complex by cryo-EM as a dynamic assembly. Enzyme clusters form a transient catalytic nanocompartment. The flexible parts of the dehydrogenase factory are notably restricted by a density cloud surrounding single E1p and E3 subunits. This density cloud presumably is composed of E1p and E3. The E1p and E3 proteins are not observed to interact directly with the E2p core but are spatially confined in relative proximity [Thermochaetoides thermophila]

Moeller, J.; Bhat, K.; Guhl, L.; Poertner, R.; Jandt, U.; Zeng, A.P. Regulation of pyruvate dehydrogenase complex related to lactate switch in CHO cells (2021), Eng. Life Sci., 21, 100-114 .
Organisms: Cricetulus griseus
Function: physiological function (during lactate consumption, component E1 subunit alpha Ser293 and Ser300 phosphorylation levels are 33% higher compared to the phase of glucose excess. At the same time, the relative phosphorylation level of Ser232 increases steadily throughout the cultivation (66% increase overall). The intracellular pyruvate accumulates only during the period of high lactate production, while acetyl-CoA shows nearly no accumulation)
Post-translational modification: phosphoprotein (during lactate consumption, component E1 subunuit alpha Ser293 and Ser300 phosphorylation levels are 33% higher compared to the phase of glucose excess. At the same time, the relative phosphorylation level of Ser232 increases steadily throughout the cultivation (66% increase overall))

Hezaveh, S.; Zeng, A.P.; Jandt, U. Full enzyme complex simulation interactions in human pyruvate dehydrogenase complex (2018), J. Chem. Inf. Model., 58, 362-369 .
Organisms: Homo sapiens
Crystal structure: full and dynamic structural model of full human pyruvate dehydrogenase complex, including binding of the linking arms to the surrounding E1 (pyruvate decarboxylase) and E3 (dihydrolipoamide dehydrogenase) enzymes via their binding domains with variable stoichiometries. An optimal setting of approximately 30 copies of E1 ensures stability of the surrounding E1 and E3 clouds. Decreasing the number of E1s increases the flexibility of the now nonoccupied arms. Their flexibility depends on the presence of other E1s and E3s in the vicinity, even if they are associated with other arms. As one consequence, the radius of gyration decreases with decreasing number of E1s

Grabowska, E.; Czerniecka, M.; Czyzewska, U.; Zambrzycka, A.; Lotowski, Z.; Tylicki, A. Differences in the efficiency of 3-deazathiamine and oxythiamine pyrophosphates as inhibitors of pyruvate dehydrogenase complex and growth of HeLa cells in vitro (2021), J. Enzyme Inhib. Med. Chem., 36, 122-129 .
Organisms: Homo sapiens, Sus scrofa
Inhibitors (-): 3-deazathiamine diphosphate competitive inhibitor, compound added to the culture medium for HeLa cells does not hamper the rate of cell growth and shows not significant impact on the viability of the cells [Homo sapiens]; 3-deazathiamine diphosphate competitive inhibitor [Sus scrofa]; Oxythiamine diphosphate competitive inhibitor, shows a significant cytostatic effect on HeLa cell culture [Homo sapiens]; Oxythiamine diphosphate competitive inhibitor [Sus scrofa]
Localisation: mitochondrion [Sus scrofa]
Source tissue: HeLa cell [Homo sapiens]
IC50 (mM): 0.0000026 pH 7.8, temperature not specified in the publication Sus scrofa 3-deazathiamine diphosphate 0.000025 pH 7.8, temperature not specified in the publication Sus scrofa Oxythiamine diphosphate [Sus scrofa]

Forsberg, B.; Aibara, S.; Howard, R.; Mortezaei, N.; Lindahl, E. Arrangement and symmetry of the fungal E3BP-containing core of the pyruvate dehydrogenase complex (2020), Nat. Commun., 11, 4667 .
Organisms: Neurospora crassa, Neurospora crassa DSM 1257
Crystal structure: by cryo-electron microscopy, protein X is found interior to the PDC core as opposed to substituting E2 core subunits as in mammals. Steric occlusion limits protein X binding, resulting in predominantly tetrahedral symmetry [Neurospora crassa]

Palmieri, E.M.; Gonzalez-Cotto, M.; Baseler, W.A.; Davies, L.C.; Ghesquiere, B.; Maio, N.; Rice, C.M.; Rouault, T.A.; Cassel, T.; Higashi, R.M.; Lane, A.N.; Fan, T.W.; Wink, D.A.; McVicar, D.W. Nitric oxide orchestrates metabolic rewiring in M1 macrophages by targeting aconitase 2 and pyruvate dehydrogenase (2020), Nat. Commun., 11, 698 .
Organisms: Mus musculus
Function: physiological function nitric oxide produced by murine macrophages is responsible for TCA cycle alterations and citrate accumulation associated with polarization. Inflammatory macrophages reroute pyruvate away from pyruvate dehydrogenase in an NO-dependent and hypoxia-inducible factor Hif1alpha-independent manner, thereby promoting glutamine-based anaplerosis
Source tissue: macrophage
Application: medicine nitric oxide produced by murine macrophages is responsible for TCA cycle alterations and citrate accumulation associated with polarization. Inflammatory macrophages reroute pyruvate away from pyruvate dehydrogenase in an NO-dependent and hypoxia-inducible factor Hif1alpha-independent manner, thereby promoting glutamine-based anaplerosis

Ohbayashi, I.; Huang, S.; Fukaki, H.; Song, X.; Sun, S.; Morita, M.T.; Tasaka, M.; Millar, A.H.; Furutani, M. Mitochondrial pyruvate dehydrogenase contributes to auxin-regulated organ development (2019), Plant Physiol., 180, 896-909 .
Organisms: Arabidopsis thaliana
Function: physiological function (mitochondrial PDC E1 contributes to polar auxin transport during organ development. MAB1 encodes a mitochondrial PDC E1beta subunit that can form both a homodimer and a heterodimer with alpha-subunit IAR4. The MAB1 mutation impairs MAB1 homodimerization, reduces the abundance of IAR4 and IAR4L, weakens PDC enzymatic activity, and diminishes mitochondrial respiration. Mutation leads to significant changes in metabolites including amino acids, and an accumulation of Ala. In MAB1 mutants and seedlings where the TCA cycle is pharmacologically blocked, reduced abundance of the PIN-FORMED (PIN) auxin efflux carriers is found)
Localisation: mitochondrion

Enzyme: EC 1.2.1.104: pyruvate dehydrogenase system.
Lee 2020, Protein: PDHA1 (P08559), PDHB (P11177), PDHX (O00330), DLAT (P10515), DLD (P09622) (P08559 i.e. subunit PdhA1, cf. EC 1.2.4.1, P11177 i.e. subunit PdhB1, cf. EC 1.2.4.1, O00330 i.e. subunit PdhX, P10515 i.e. subunit DlaT, cf. EC 2.3.1.12, P09622 i.e. subunit Dld, cf. EC 1.8.1.4, respectively) [Homo sapiens]; PDA1 (P16387) (PDA1 (P16387): E1 component subunit alpha) [Saccharomyces cerevisiae, Saccharomyces cerevisiae BY4741]
Lee 2020, Names used: Pda1 (cf. EC 1.2.4.1) [Saccharomyces cerevisiae]
Jiang 2014, Protein: PDHA1 (P08559), PDHB (P11177), PDHX (O00330), DLAT (P10515), DLD (P09622) (P08559 i.e. subunit PdhA1, cf. EC 1.2.4.1, P11177 i.e. subunit PdhB1, cf. EC 1.2.4.1, O00330 i.e. subunit PdhX, P10515 i.e. subunit DlaT, cf. EC 2.3.1.12, P09622 i.e. subunit Dld, cf. EC 1.8.1.4, respectively)
Jiang 2014, Names used: DLAT; DLD; PdhA1; PdhB1; PdhX
Feng 2019b, Protein: pdhA (P74490), pdhB (P73405) (P74490 i.e. subunit PdhA, P73405 i.e. subunit PdhB, cf. EC 1.2.4.1)
Wei 2019, Protein: Pdha1 (P35486) (E1 component subunit alpha)
Kyrilis 2021, Protein: CTHT_0069820 (G0SHF3), CTHT_0006350 (G0RYE0) (G0SHF3 i.e. E1 subunit alpha, G0RYE0 i.e. E1 subunit beta) [Thermochaetoides thermophila, Thermochaetoides thermophila DSM 1495]
Kyrilis 2021, Names used: CTHT_0006350 (cf. EC 1.2.4.1) [Thermochaetoides thermophila]; CTHT_0069820 (cf. EC 1.2.4.1) [Thermochaetoides thermophila]; E1 component subunit alpha [Thermochaetoides thermophila]; E1 component subunit beta [Thermochaetoides thermophila]
Moeller 2021, Protein: Pdha1 (G3H5K6) (E1 component subunit alpha, cf. EC 1.2.4.1)
Moeller 2021, Names used: PDH
Forsberg 2020, Protein: mrp-3 (P20285) (dihydrolipoyllysine-residue acetyltransferase component, cf. EC 2.3.1.12) [Neurospora crassa, Neurospora crassa DSM 1257]
Forsberg 2020, Names used: dihydrolipoyllysine-residue acetyltransferase component (cf. EC 2.3.1.12) [Neurospora crassa]; Mrp-3 [Neurospora crassa]
Ohbayashi 2019, Protein: IAR4 (Q8H1Y0), PDH2 (Q38799) (Q8H1Y0 i.e. IAR4, E1 component subunit alpha-2, Q38799 i.e. PDH2, E1 component subunit beta-1, cf. EC 1.2.4.1)
Ohbayashi 2019, Names used: IAR4 (cf. EC 1.2.4.1); MAB1; PH2